Curated chemical-gene interactions, Comparative Toxicogenomics Database
Organism: Homo sapiens

The compound results in decreased expression of mRNA:
- ABCA10, ABCA13, ABCC13, ACMSD, ACVRL1, ADAM19, ADAM20, ADAMTS3, ADAMTS9, ADRB3, AFAP1, AGBL4, AGPAT3, AHNAK, AKT1, AMTN, AP1S1, APTX, ARFIP2, ARHGEF2, ARL2, ARX, ASAP3, ATAD3B, ATF6B, B4GALNT4, BAG5, BCKDK, BMPR1B, BRSK1, BST2, BTN2A1, C19orf33, C1orf87, C1QB, CACNG7, CASP8, CBX6, CCDC170, CCDC28B, CD151, CD160, CD163L1, CD2BP2, CD3G, CDK16, CEACAM1, CFAP161, CFAP70, CLEC4C, CNKSR2, COL17A1, CPB1, DIAPH2, DLX1, DMXL1, DNAH7, DNAI3, DPP7, DPYSL2, EFHC2, EFNA3, EFS, ELANE, EMX2, ENPP1, ERC2-IT1, EVI2B, EXD1, F13B, FAM3D, FANCD2OS, FASLG, FGF5, FGFR3, FMNL3, FPGT, FRAS1, FRMPD4, GET3, GIPC1, GLT8D2, GMPR, GPC3, GPR155, GPR26, GPR55, GPRC5D, GSDMA, GUCY1A2, HLF, HOXB8, HPS3, HSD3B1, IFIT3, IGDCC3, IL23A, IL6ST, INA, JUN, KCNAB3, KCTD17, KIF26B, LCTL, LGALS14, LILRP2, LRP5, LRP6, LRRC4, LRRTM4, MAFK, MAP4K5, MAPK8, MDFI, MFAP4, MIDN, MIR9-1HG, MS4A6E, MTHFD1L, MVD, MYO3B, NCALD, NEGR1, NKD1, NOXRED1, NTF4, OLFML1, OSBP2, OTX1, PACSIN2, PCNX2, PDZK1, PERM1, PF4, PIGQ, PIN1, PKHD1, PRG2, PRKX, PRMT2, PRR18, PRRX1, PRSS2, PSMD13, PSMD3, RAB6B, RASGEF1B, RFPL2, RFPL3, RNF208 (PMID 17103032)
- RSBN1, SAA4, SDC4, SEMG1, SERPINA5, SERPIND1, SFRP5, SFXN2, SH3GL2, SIN3B, SLC13A2, SLC15A3, SLC18A2, SLC25A2, SLC27A4, SLC7A3, SLCO5A1, SNIP1, SOCS4, SPATA20, STARD8, SYDE1, SYMPK, TAL1, TCN1, TEX13B, TGFB3, TLL1, TMEM59L, TOR4A, TRAM2, TREH, TSC22D2, TSHZ2, TSPOAP1, TTC22, TULP3, UBE2D4, UBE2M, USP44, VPS13B, VWA3A, WNT10A, ZBTB7B, ZDHHC2, ZKSCAN7, ZNF141, ZNF320, ZNF354B, ZNF41, ZNF414, ZNF483, ZNF497, ZNF81, ZP2 (PMID 17103032)

The compound results in increased expression of mRNA:
- ADAM7, AEBP2, ANKRD17, ANKRD23, APOM, ARL6IP1, ASAP1, BCAS2, BNIP2, CAPNS2, CCAR1, CCNYL1, CCT8, CDIN1, CPE, CPNE5, CYP2U1, CYRIB, DDX46, DLGAP4, DNAJB9, ECE1, EEPD1, EFL1, EID1, EPS8, EPX, ERC1, FBXO11, FBXO16, GALC, GAREM1, GNL2, GPD2, GPR32, H1-1, H2AC6, HAND1, HTATSF1, IL3RA, INPP4B, KLHL13, KLRC4, MCM8, MKI67, MMGT1, NEU4, NMI, NR2F1, NRP2, OSBPL11, PARG, PCGF6, PCMTD2, PGM2, PITPNB, POGLUT2, POLE2, PPHLN1, RAB3GAP1, RPS6KA3, SCCPDH, SCN1B, SF3B1, SLC23A3, SPATA13, SPTLC1, TARDBP, TCF12, TES, TSC1, UBQLN1, UTP11, VPS39, XAGE2, ZBTB20, ZNF670 (PMID 17103032)

The compound results in increased expression of protein:
- ESR2, GPER1 (PMID 29360751)

Interactions in context:
- ALB protein binds to and affects the transport of the compound (PMID 8831264)
- the compound inhibits the reaction [Ethanol results in increased expression of GPT protein] (PMID 34346143)

Effects on cell and tissue processes:
- the compound inhibits the reaction [Ethanol results in increased apoptotic process], in Hep G2 Cells (PMID 34346143)
- 4-(6-bromo-1,3-benzodioxol-5-yl)-3a,4,5,9b-3H-cyclopenta(c)quinoline inhibits the reaction [the compound results in increased cellular metabolic process], in MCF-7 Cells (PMID 29360751)
- the compound inhibits the reaction [Ethanol results in decreased cellular metabolic process], in Hep G2 Cells (PMID 34346143)
- the compound results in increased cellular metabolic process, in MCF-7 Cells (PMID 29360751)
- Dronabinol inhibits the reaction [the compound results in increased cellular metabolic process], in MCF-7 Cells (PMID 29360751)
- Fulvestrant inhibits the reaction [the compound results in increased cellular metabolic process], in MCF-7 Cells (PMID 29360751)
- the compound inhibits the reaction [[Ethanol affects glutathione metabolic process] which results in decreased abundance of Glutathione], in Hep G2 Cells (PMID 34346143)
- the compound inhibits the reaction [[Ethanol affects lipid catabolic process] which results in increased abundance of Thiobarbituric Acid Reactive Substances], in Hep G2 Cells (PMID 34346143)
- the compound affects the reaction [[Ethanol affects reactive oxygen species metabolic process] which results in increased abundance of Reactive Oxygen Species], in Hep G2 Cells, Intracellular Space (PMID 34346143)

Compound: Arbutin (MeSH D001104)
